Pathway: L-proline biosynthesis
Organism: Leptothrix cholodnii (strain ATCC 51168 / LMG 8142 / SP-6) (Leptothrix discophora (strain SP-6))

Class: Amino-acid biosynthesis

Sub-pathway: L-glutamate 5-semialdehyde from L-glutamate
Step 1 of 2: Glutamate 5-kinase, gene proB (Lcho_3274), UniProt B1Y279, EC 2.7.2.11
  L-glutamate + ATP = L-glutamyl 5-phosphate + ADP [RHEA:14877]
  Location: Cytoplasm
  Evidence for the pathway: by sequence model
